# KEGG_PROTEASOME

Organism: Arabidopsis thaliana
Source: PlantGSEA

Proteasome

Genes (58):
AT1G04810 AT1G45000 AT1G53780 AT1G67250 AT1G75990 AT1G79210 AT2G32730 AT3G26340 AT3G53970 AT4G19006 AT4G24820 AT5G20000 AT5G23540 AT5G38650 AT5G45620 ATS9 DSS1(I) DSS1(V) EMB2107 EMB2719 MEE34 PA200 PAA1 PAA2 PAB1
PAC1 PAD1 PAD2 PAE1 PAE2 PAF1 PAF2 PAG1 PBA1 PBB1 PBB2 PBC1 PBC2 PBD1 PBD2 PBE1 PBF1 PBG1 RPN10 RPN12a RPN12b RPN1A RPN1B RPN5B RPN8A
RPT1A RPT2a RPT2b RPT3 RPT4A RPT5A RPT5B RPT6A

Collection: other
